MIBiG BGC0001000: hectochlorin

Organism: Lyngbya majuscula (NCBI taxon 158786)
Biosynthetic class: NRPS, Type I (thioesterases HctF (Type I); release by hydrolysis); PKS, Type I
Locus: AY974560.1
Annotation: completeness complete, quality questionable.

The phylogeny/classification of the producing organism for this molecule has been updated from Lyngbya majuscula JHB to Moorea producens JHB. 

Compounds
- hectochlorin: C27H34Cl2N2O9S2, 664.1083 Da; class Lipopeptide; SMILES C[C@H]1[C@H](CCCC(C)(Cl)Cl)OC(=O)C2=CSC(=N2)[C@@H](OC(C)=O)C(C)(C)OC(=O)C2=CSC(=N2)[C@@H](OC1=O)C(C)(C)O; bioactivity: antifungal, cytotoxic; structure evidence: NMR [doi:10.1021/np0704250, doi:10.1021/np0106283]; database ids cyanometdb:CyanoMetDB_1362, npatlas:NPA011115, pubchem:636718

Assembly line
Module 1 on HctD (PKS modular): ketosynthase - acyltransferase - ketoreductase (stereochemistry B) - methyltransferase - ACP
Module 2 on HctE (NRPS type1): condensation (LCL) - adenylation selecting 2-ketoisovaleric acid [Activity assay]
Module 3 on HctE (NRPS type1): condensation (Heterocyclization) - adenylation selecting cysteine [Activity assay] - oxidase
Module 4 on HctF (NRPS type1): condensation (LCL) - adenylation selecting 2-ketoisovaleric acid [Activity assay]
Module 5 on HctF (NRPS type1): condensation (Heterocyclization) - adenylation selecting cysteine [Activity assay] - oxidase

Genes, in cluster order
- HctA (AAY42393.1): Acyl-ACP synthetase. predicted role: biosynthetic, additional; domain order CAL_domain
- HctB (AAY42394.1): Putative halogenase. predicted role: biosynthetic, additional; domain order ACP
- HctC (AAY42395.1): Putative transposase. predicted role: other
- HctD (AAY42396.1): Polyketide synthase. predicted role: biosynthetic; domain order PKS_KS(Hybrid-KS) - PKS_AT - cMT - PKS_KR - PKS_PP
- HctE (AAY42397.1): Nonribosomal peptide synthetase. predicted role: biosynthetic; domain order Condensation_LCL - CAL_domain - PKS_KR - PCP - Heterocyclization - AMP-binding - PCP
- HctF (AAY42398.1): Nonribosomal peptide synthetase. predicted role: biosynthetic; domain order Condensation_LCL - AMP-binding - CAL_domain - PKS_KR - PCP - Heterocyclization - AMP-binding - PCP - Thioesterase
- HctG (AAY42399.1): Cytochrome P450 monooxygenase. predicted role: biosynthetic, additional; domains p450
- HctH (AAY42400.1): Cytochrome P450 monooxygenase. predicted role: biosynthetic, additional; domains p450

References: PMID 18001088, PMID 12088429, doi:10.1021/np0704250, doi:10.1021/np0106283, doi:10.1021/ol025604h